Automatic matches of the figure's words to Homo sapiens gene names (unchecked): WNT9A, WNT8B, WNT11, WNT2B, WNT3, WNT8A, WNT6, WNT7A, WNT2, WNT10B, VEGFA, VEGFC, FLT4, WNT3A, WNT7B, WNT5A, WNT1, KDR, WNT9B, WNT4, WNT5B, WNT10A, WNT16

Caption: Schematic model for sprouting angiogenesis. A proposed model for regulation of angiogenic sprouting based on this and previous studies. Our data showing endothelial-specific expression strongly suggest that the Rspo1-Wnt-Vegfc-Vegfr3 pathway functions in an endothelial-specific fashion. The diagram as drawn shows autocrine Rspo1 and paracrine Vegfc endothelial signaling, but we are not able to determine from the data presented in this manuscript whether signaling is autocrine, juxtacrine or both. However, the pan-endothelial (not tip- or stalk-restricted) expression of the components of this pathway suggests that it provides a permissive cue for angiogenesis, rather than a selective cue for tip cells. Other published studies have shown that Vegfa produced by surrounding tissue signals through Vegfr2 to induce Vegfr3 and Dll4 in the tip cell (; ). Supporting stalk cells express soluble Flt1 (sVegfr1) and Notch. sVegfr1 helps sharpen the concentration gradient of available Vegfa to direct sprouting (), whereas Dll4/Notch signaling limits the number of tip cells specified (; ; ). Notch limits Vegf receptor expression in stalk cells and Dll4 suppresses Vegfr3 in the tip cell to inhibit hyperbranching (; ; ).
Paper: Rspo1/Wnt signaling promotes angiogenesis via Vegfc/Vegfr3. Aniket V. Gore, et al. Development. 2011 Nov 15;138(22):4875-4886. PMC3201658, Fig. 8
Pathway figure: Schematic model for sprouting angiogenesis
